# TBP (TATA-box binding protein)

Organism: Homo sapiens
Source: HTRIdb
Content: experimentally verified transcription factor binding to human genes, grouped by technique and paper

Electrophoretic Mobility Shift Assay, PMID 8015372 (1):
APP

Electrophoretic Mobility Shift Assay, PMID 8803927 (1):
FN1
